CD28-transactivation complex

Organism: Homo sapiens

Subunits
T-cell-specific surface glycoprotein CD28 (CD28, UniProt P10747). Involved in T-cell activation, the induction of cell proliferation and cytokine production and promotion of T-cell survival.
Nucleolin (NCL, UniProt P19338). Nucleolin is the major nucleolar protein of growing eukaryotic cells. It is found associated with intranucleolar chromatin and pre-ribosomal particles. It induces chromatin decondensation by binding to histone H1. It is thought to play a role in pre-rRNA transcription and ribosome assembly. May play a role in the process of transcriptional elongation. Binds RNA oligonucleotides with 5'-UUAGGG-3' repeats more tightly than the telomeric single-stranded DNA 5'-TTAGGG-3' repeats.